Organism: Ralstonia nicotianae (strain ATCC BAA-1114 / GMI1000) (Ralstonia solanacearum)

Member: Acyl carrier protein 1, gene acpP1 (RSc1053), UniProt Q8Y0J1
  Location: Cytoplasm
  Function: Carrier of the growing fatty acid chain in fatty acid biosynthesis.
  Evidence for the pathway: by sequence model
Member: Acyl carrier protein 2, gene acpP2 (RSp0369), UniProt Q8XSU8
  Location: Cytoplasm
  Function: Carrier of the growing fatty acid chain in fatty acid biosynthesis.
  Evidence for the pathway: by sequence model
Member: Acyl carrier protein 3, gene acpP3 (RSp1659), UniProt Q8XPI1
  Location: Cytoplasm
  Function: Carrier of the growing fatty acid chain in fatty acid biosynthesis.
  Evidence for the pathway: by sequence model
Member: Beta-ketoacyl-[acyl-carrier-protein] synthase III, gene fabH (RSc1050), UniProt Q8Y0J4, EC 2.3.1.180
  malonyl-[ACP] + acetyl-CoA + H(+) = 3-oxobutanoyl-[ACP] + CO2 + CoA [RHEA:12080]
  Location: Cytoplasm
  Evidence for the pathway: by sequence model

Pathway: fatty acid biosynthesis (lipid metabolism) in Ralstonia nicotianae (strain ATCC BAA-1114 / GMI1000) (Ralstonia solanacearum).
